One subsystem of OptFlux repository model iOG654, a genome-scale metabolic model of Natronomonas pharaonis: 1 reaction.
The model file names no subsystems; reactions are grouped by the subsystem or pathway that their identifiers have in BiGG, VMH, KEGG or MetaCyc, so a group may be only a fragment of its pathway.

1. (3S)-3-Hydroxyacyl-CoA:NAD+ oxidoreductase
   (Hydroxymethylphenyl)succinyl-CoA + NAD+ <-> Benzoylsuccinyl-CoA + NADH + H+  (intracellular)

Subsystem: Toluene degradation